Ligand: CDH15
Organism: Homo sapiens
Protein name: Cadherin-15

Receptors in cell-cell communication lists:
1. CDH15 (Cadherin-15): listed by CellChatDB v2, NicheNet v1, NicheNet v2; CDH signalling; cell-cell contact; KEGG: hsa04514
2. CDON (Cell adhesion molecule-related/down-regulated by oncogenes): listed by NicheNet v1, NicheNet v2; predicted
3. BOC (Brother of CDO): listed by NicheNet v1; predicted
4. CDH7 (Cadherin-7): listed by NicheNet v1; predicted
5. CDH9 (Cadherin-9): listed by NicheNet v1; predicted
6. NEO1 (Neogenin): listed by NicheNet v1; predicted